# F420 biosynthesis, archaea
KEGG module M00378
Class: Pathway modules > Energy metabolism > Methane metabolism

Reaction steps:
1) 5-Amino-6-(1-D-ribitylamino)uracil => 5-Amino-5-(4-hydroxybenzyl)-6-(D-ribitylimino)-5,6-dihydrouracil. 5-Amino-6-(1-D-ribitylamino)uracil + L-Tyrosine + S-Adenosyl-L-methionine <=> 5-Amino-5-(4-hydroxybenzyl)-6-(D-ribitylimino)-5,6-dihydrouracil + Iminoglycine + L-Methionine + 5'-Deoxyadenosine (R12161, EC 2.5.1.147); catalysed by 5-amino-6-(D-ribitylamino)uracil---L-tyrosine 4-hydroxyphenyl transferase (cofH, K11781).
2) 5-Amino-5-(4-hydroxybenzyl)-6-(D-ribitylimino)-5,6-dihydrouracil => 7,8-Didemethyl-8-hydroxy-5-deazariboflavin. 5-Amino-5-(4-hydroxybenzyl)-6-(D-ribitylimino)-5,6-dihydrouracil + S-Adenosyl-L-methionine <=> 7,8-Didemethyl-8-hydroxy-5-deazariboflavin + Ammonia + L-Methionine + 5'-Deoxyadenosine (R12162, EC 4.3.1.32); catalysed by 7,8-didemethyl-8-hydroxy-5-deazariboflavin synthase (cofG, K11780).
3) New starting compound: (2S)-2-Phospholactate => (2S)-Lactyl-2-diphospho-5'-guanosine. (2S)-2-Phospholactate + GTP <=> (2S)-Lactyl-2-diphospho-5'-guanosine + Diphosphate (R09397, EC 2.7.7.68); catalysed by 2-phospho-L-lactate/phosphoenolpyruvate guanylyltransferase (cofC, fbiD, K14941).
4) (2S)-Lactyl-2-diphospho-5'-guanosine + 7,8-Didemethyl-8-hydroxy-5-deazariboflavin => Coenzyme F420-0. 7,8-Didemethyl-8-hydroxy-5-deazariboflavin + (2S)-Lactyl-2-diphospho-5'-guanosine <=> Coenzyme F420-0 + GMP (R09398, EC 2.7.8.28); catalysed by LPPG:FO 2-phospho-L-lactate transferase (cofD, K11212).
5) Coenzyme F420-0 => Coenzyme F420-1. Coenzyme F420-0 + GTP + L-Glutamate <=> Coenzyme F420-1 + GDP + Orthophosphate (R09399, EC 6.3.2.31); catalysed by coenzyme F420-0:L-glutamate ligase / coenzyme F420-1:gamma-L-glutamate ligase (cofE, K12234).
6) Coenzyme F420-1 => Coenzyme F420. Coenzyme F420-1 + GTP + L-Glutamate <=> Coenzyme F420 + GDP + Orthophosphate (R09400, EC 6.3.2.34); catalysed by coenzyme F420-0:L-glutamate ligase / coenzyme F420-1:gamma-L-glutamate ligase (cofE, K12234).

Required orthologs, block by block:
1) complex of 7,8-didemethyl-8-hydroxy-5-deazariboflavin synthase (cofG, K11780) + 5-amino-6-(D-ribitylamino)uracil---L-tyrosine 4-hydroxyphenyl transferase (cofH, K11781)
2) 2-phospho-L-lactate/phosphoenolpyruvate guanylyltransferase (cofC, fbiD, K14941)
3) LPPG:FO 2-phospho-L-lactate transferase (cofD, K11212)
4) coenzyme F420-0:L-glutamate ligase / coenzyme F420-1:gamma-L-glutamate ligase (cofE, K12234)

Logical definition:
K11780+K11781 K14941 K11212 K12234

Pathways:
  Methane metabolism (map00680)
  Metabolic pathways (map01100)
  Microbial metabolism in diverse environments (map01120)
  Biosynthesis of cofactors (map01240)

References:
  Graham DE et al. Identification of the 7,8-didemethyl-8-hydroxy-5-deazariboflavin synthase required for coenzyme F(420) biosynthesis. Arch Microbiol 180:455-64 (2003) doi:10.1007/s00203-003-0614-8
  Grochowski LL et al. Identification and characterization of the 2-phospho-L-lactate guanylyltransferase involved in coenzyme F420 biosynthesis. Biochemistry 47:3033-7 (2008) doi:10.1021/bi702475t
  Graupner M et al. Characterization of the 2-phospho-L-lactate transferase enzyme involved in coenzyme F(420) biosynthesis in Methanococcus jannaschii. Biochemistry 41:3754-61 (2002) doi:10.1021/bi011937v
  Li H et al. CofE catalyzes the addition of two glutamates to F420-0 in F420 coenzyme biosynthesis in Methanococcus jannaschii. Biochemistry 42:9771-8 (2003) doi:10.1021/bi034779b
  Li H et al. Glutathione synthetase homologs encode alpha-L-glutamate ligases for methanogenic coenzyme F420 and tetrahydrosarcinapterin biosyntheses. Proc Natl Acad Sci U S A 100:9785-90 (2003) doi:10.1073/pnas.1733391100
